RIM21 (SGD:S000005238)
Organism: Saccharomyces cerevisiae S288C
Type: Gene Ontology causal activity model

Annotated activities:
- RIM21 acts in ascospore formation [PMID 10821185]
- RIM21 acts in fungal-type cell wall biogenesis [PMID 16524906]
- RIM21 has no recorded molecular function [GO_REF:0000015]
- RIM21 acts in regulation of vacuole organization [PMID 25359886]
- RIM21 acts in cellular response to alkaline pH [PMID 23019326]
- RIM21 acts in invasive growth in response to glucose limitation [PMID 10821185]
Other statements:
- RIM21 (located in endoplasmic reticulum) [PMID 26928762]
- RIM21 (located in plasma membrane) [PMID 23019326]